MNXR175594: NADPH-ferrihemoprotein reductase

Reaction: an oxidized hemoprotein + NADPH = a reduced hemoprotein + NADP(+)
Not balanced or not checked.
EC numbers: 1.6.2.4 (NADPH--hemoprotein reductase)

The same reaction in each source database:
- ModelSEED rxn20266 (NADPH-ferrihemoprotein reductase; CPR; FAD-cytochrome c reductase; Ferrihemoprotein p450 reductase; NADP-cytochrome c reductase; NADP-cytochrome reductase; NADPH--FERRIHEMOPROTEIN-REDUCTASE-RXN.c; NADPH--cytochrome p450 reductase; NADPH--ferrihemoprotein reductase; NADPH-cytochrome P-450 oxidoreductase; NADPH-cytochrome c oxidoreductase; NADPH-cytochrome c reductase; NADPH-cytochrome p-450 reductase; NADPH-dependent cytochrome c reductase; NADPH-ferricytochrome c oxidoreductase; NADPH-hemoprotein reductase; NADPH:P-450 reductase; NADPH:ferrihemoprotein oxidoreductase; NADPH:hemoprotein oxidoreductase; TPNH(2) cytochrome c reductase; TPNH-cytochrome c reductase; TPNH2 cytochrome c reductase; aldehyde reductase (NADPH-dependent); cytochrome P-450 reductase; cytochrome c reductase (reduced nicotinamide adenine dinucleotide phosphate, NADPH, NADPH-dependent); dihydroxynicotinamide adenine dinucleotide phosphate-cytochrome c reductase; ferrihemoprotein P-450 reductase; reduced nicotinamide adenine dinucleotide phosphate-cytochrome c reductase; reductase, cytochrome c (reduced nicotinamide adenine dinucleotide phosphate)): NADPH + H+ + Oxidized-hemoproteins = NADP + Reduced-hemoproteins
- ModelSEED rxn20267 (NADPH-ferrihemoprotein reductase; CPR; FAD-cytochrome c reductase; Ferrihemoprotein p450 reductase; NADP-cytochrome c reductase; NADP-cytochrome reductase; NADPH--FERRIHEMOPROTEIN-REDUCTASE-RXN.r; NADPH--cytochrome p450 reductase; NADPH--ferrihemoprotein reductase; NADPH-cytochrome P-450 oxidoreductase; NADPH-cytochrome c oxidoreductase; NADPH-cytochrome c reductase; NADPH-cytochrome p-450 reductase; NADPH-dependent cytochrome c reductase; NADPH-ferricytochrome c oxidoreductase; NADPH-hemoprotein reductase; NADPH:P-450 reductase; NADPH:ferrihemoprotein oxidoreductase; NADPH:hemoprotein oxidoreductase; TPNH(2) cytochrome c reductase; TPNH-cytochrome c reductase; TPNH2 cytochrome c reductase; aldehyde reductase (NADPH-dependent); cytochrome P-450 reductase; cytochrome c reductase (reduced nicotinamide adenine dinucleotide phosphate, NADPH, NADPH-dependent); dihydroxynicotinamide adenine dinucleotide phosphate-cytochrome c reductase; ferrihemoprotein P-450 reductase; reduced nicotinamide adenine dinucleotide phosphate-cytochrome c reductase; reductase, cytochrome c (reduced nicotinamide adenine dinucleotide phosphate)): NADPH + H+ + Oxidized-hemoproteins = NADP + Reduced-hemoproteins
- ModelSEED rxn28023 (Ferrihemoprotein p450 reductase; CPR; FAD-cytochrome c reductase; NADP-cytochrome c reductase; NADP-cytochrome reductase; NADPH--FERRIHEMOPROTEIN-REDUCTASE-RXN.m; NADPH--cytochrome p450 reductase; NADPH--ferrihemoprotein reductase; NADPH-cytochrome P-450 oxidoreductase; NADPH-cytochrome c oxidoreductase; NADPH-cytochrome c reductase; NADPH-cytochrome p-450 reductase; NADPH-dependent cytochrome c reductase; NADPH-ferricytochrome c oxidoreductase; NADPH-ferrihemoprotein reductase; NADPH-hemoprotein reductase; NADPH:P-450 reductase; NADPH:ferrihemoprotein oxidoreductase; NADPH:hemoprotein oxidoreductase; TPNH(2) cytochrome c reductase; TPNH-cytochrome c reductase; TPNH2 cytochrome c reductase; aldehyde reductase (NADPH-dependent); cytochrome P-450 reductase; cytochrome c reductase (reduced nicotinamide adenine dinucleotide phosphate, NADPH, NADPH-dependent); dihydroxynicotinamide adenine dinucleotide phosphate-cytochrome c reductase; ferrihemoprotein P-450 reductase; reduced nicotinamide adenine dinucleotide phosphate-cytochrome c reductase; reductase, cytochrome c (reduced nicotinamide adenine dinucleotide phosphate)): NADPH + H+ + Oxidized-hemoproteins = NADP + Reduced-hemoproteins
